# N1a-N2b:*-C2c:N1b-N1b
KEGG reaction class RC02231 (atom-type changes at the reaction centre, the different atoms and the matched atoms)

Substrate-product pairs
  Isoniazid / Isoniazid pyruvate
  Isoniazid / Isoniazid alpha-ketoglutaric acid

Reactions
  Isoniazid + Pyruvate <=> Isoniazid pyruvate + H2O (R08253)
  Isoniazid + 2-Oxoglutarate <=> Isoniazid alpha-ketoglutaric acid + H2O (R08254)

Pathways
  Drug metabolism - other enzymes (rn00983)
